Text mining of the figure suggests these Homo sapiens genes: GIP, UGDH, OGT, HAS2
Text mining of the figure suggests these Mus musculus genes: Gip, Ugdh, Ogt, Has2

Caption: HA precursors biosynthesis and main HAS2 regulation in SMCs. Glucose enters in the cells and is phosphorylated by ATP. Glucose 6 phosphate (G6P) can be converted into glucose 1 phosphate (G1P), UDP-glucose (UDP-G), and UDP-glucuronic acid (UDP-GlcUA) by the enzymatic reactions catalyzed by UDP-G pyrophosphorylase (UGPP) and UDP-G dehydrogenase (UGDH). This latter reaction produces 2 NADH. G6P can enter in the hexosamine biosynthetic pathway, which starts from fructose 6 phosphate (F6P) and, in several steps, produces UDP-N-acetylglucosamine (UDP-GlcNAc). These steps depend on carbohydrates, energy, proteins, lipids, and nucleotides metabolisms making UDP-GlcNAc a master nutrient sensor. AMPK in condition of ATP depletion (or activation by metformin) inhibits HAS2 by threonine 110 phosphorylation. An increment of UDP-GlcNAc induces O-GlcNAcylation of serine 221 of HAS2 by OGT. This glycosylation strongly stabilizes HAS2 protein avoiding its degradation.
Paper: Regulation of Hyaluronan Synthesis in Vascular Diseases and Diabetes. Paola Moretto, et al. J Diabetes Res. 2015;2015:167283. PMC4365328, F1
Pathway figure: HA precursors biosynthesis and main HAS2 regulation in SMCs
